An enzyme

## Reaction
- (1) beta-D-galacturonate + NAD+ = D-galactaro-1,5-lactone + NADH + H+
- (2) beta-D-glucuronate + NAD+ = D-glucaro-1,5-lactone + NADH + H+

## Reactions in KEGG
- D-Galacturonate + NAD+ <=> D-Galactaro-1,5-lactone + NADH + H+ (R10841)
- D-Glucuronate + NAD+ <=> D-Glucaro-1,5-lactone + NADH + H+ (R10842)

## Substrates
- beta-D-galacturonate; NAD+; beta-D-glucuronate

## Products
- D-galactaro-1,5-lactone; NADH; H+; D-glucaro-1,5-lactone

## Pathways
- Ascorbate and aldarate metabolism (map00053)
- Metabolic pathways (map01100)

Name of this enzyme: uronate dehydrogenase
EC 1.1.1.203
Class: Oxidoreductases > Acting on the CH-OH group of donors > With NAD+ or NADP+ as acceptor
Systematic name: uronate:NAD+ 1-oxidoreductase
Also called: uronate:NAD-oxidoreductase; uronic acid dehydrogenase

## Comment
- Requires Mg2+. The enzyme, characterized from the bacterium Agrobacterium fabrum, participates in oxidative degradation pathways for galacturonate and glucuronate. The enzyme can only accept the beta anomeric form of the substrate [4]. The 1,5-lactone product is rather stable at cytosolic pH and does not hydrolyse spontaneously at a substantial rate.

## Orthologs
- uronate dehydrogenase (udh, K18981)

## History
- EC 1.1.1.203 created 1972 as EC 1.2.1.35, transferred 1984 to EC 1.1.1.203, modified 2014

## References
- KILGORE WW and STARR MP. Uronate oxidation by phytopathogenic pseudomonads. Nature 183:1412-3 (1959) PMID:13657147
- Boer H et al. Identification in Agrobacterium tumefaciens of the D-galacturonic acid dehydrogenase gene. Appl Microbiol Biotechnol 86:901-9 (2010) PMID:19921179
- Andberg M et al. Characterization of a novel Agrobacterium tumefaciens galactarolactone cycloisomerase enzyme for direct conversion of D-galactarolactone to 3-deoxy-2-keto-L-threo-hexarate. J Biol Chem 287:17662-71 (2012) PMID:22493433
- Parkkinen T et al. Crystal structure of uronate dehydrogenase from Agrobacterium tumefaciens. J Biol Chem 286:27294-300 (2011) PMID:21676870
